Pathway: tetrahydrofolate biosynthesis
Organism: Lactococcus lactis subsp. cremoris (strain NZ9000)

Class: Cofactor biosynthesis

Sub-pathway: 2-amino-4-hydroxy-6-hydroxymethyl-7,8-dihydropteridine diphosphate from 7,8-dihydroneopterin triphosphate
Step 1 of 4: Probable DHNTP pyrophosphohydrolase, gene folQ (LLNZ_06905), UniProt D8KIT5, EC 3.6.1.-
  Cofactors: Mg(2+)
  Function: Probably mediates the removal of pyrophosphate from dihydroneopterin triphosphate (DHNTP), a possible step in the pterin branch of the folate synthesis pathway.
